Protein complexes predicted from mass spectrometry experiments, hu.MAP 3.0, confidence level 1 of 6 (1 is the highest)
Organism: Homo sapiens

Complex 04360.1: C1R, C1S
Complex 04361.1: ZSCAN9, SCAND3, ZNF232, ZKSCAN5, ZSCAN21
Complex 04362.1: PTPRF, PI4K2A
Complex 04363.1: CALCOCO2, CHRDL1, AZI2
Complex 04364.1: AKT2, RCHY1
Complex 04365.1: LRRC36, ZNF548, SLC35G2
Complex 04366.1: PHLPP2, DNAAF11
Complex 04367.1: AMZ1, M1AP
Complex 04368.1: VPS4B, VPS9D1
Complex 04369.1: SIGMAR1, VEZT
Complex 04370.1: KLHL12, KLHL26
Complex 04371.1: VAV2, SHC2
Complex 04372.1: XKRX, VPS13A
Complex 04373.1: GNAZ, GNA12
Complex 04374.1: AGFG1, PAQR3
Complex 04375.1: RSPH3, RSPH14
Complex 04376.1: CD96, CXCL16, TMEM260
Complex 04377.1: AKAP6, PCP2
Complex 04378.1: PITPNB, PITPNA
Complex 04379.1: ZFP2, ZNF567, ZNF565, ZFP90, ZNF75A, ZNF71
Complex 04380.1: CLIP4, JAKMIP1
Complex 04381.1: ZFP62, ZNF48
Complex 04382.1: ATG12, TECPR1, ATG16L2, ATG5
Complex 04383.1: VIRMA, CBLL1
Complex 04384.1: LSMEM2, MOSPD2, ENPP4
Complex 04385.1: GPD2, SELENOT, GDPD5, SCAMP4, PIGQ, TRIM15
Complex 04386.1: CCDC184, GGA2, GGA1
Complex 04387.1: MRNIP, SPART, ANKRD44
Complex 04388.1: LRRC4C, LRRC4B
Complex 04389.1: NCS1, MAP3K9
Complex 04390.1: CSF3, PTPRJ, PTGFRN, MRC2, LNPEP
Complex 04391.1: PHACTR2, ACTA2, CAP1, ACTBL2, LRRC20
Complex 04392.1: FGF3, CTXN1, GOLGB1, TMED2, TMED4, TMED9, TMED3
Complex 04393.1: CMC1, PAFAH2
Complex 04394.1: C1orf226, NOS1AP
Complex 04395.1: KLHL22, SCARF2
Complex 04396.1: TXNDC9, PFDN1, PDCL, PDCL2, ACTRT1, ACTRT3, PDCL3
Complex 04397.1: EML1, EML2, NEK9, EML4
Complex 04398.1: GLIPR1, CKLF
Complex 04399.1: ATP8B2, FIBCD1, SLC7A3, DNAJC1, CLEC2D
